MNXR94854: 3-aminoacrylate hydrolase

Reaction: 3-oxopropanoate (MNXM1368841) + NH4(+) (MNXM729302) = (Z)-3-aminoacrylate (MNXM162288) + H(+) (MNXM1) + H2O (WATER)
Mass and charge balanced.
Compounds:
- 3-oxopropanoate (MNXM1368841; chebi:33190), C3H3O3, charge -1, SMILES O=CCC(=O)[O-]
- NH4(+) (MNXM729302; chebi:28938), H4N, charge 1, SMILES [H][N+]([H])([H])[H]
- (Z)-3-aminoacrylate (MNXM162288; chebi:59894), C3H4NO2, charge -1, SMILES N/C=C\C(=O)[O-]
- H(+) (MNXM1; mnx:PROTON), H, charge 1, SMILES [H+]
- H2O (WATER; mnx:WATER), H2O, charge 0, SMILES [H]O[H]
EC numbers: 3.5.1.-

The same reaction in each source database:
- BiGG 3AMACHYD (3-aminoacrylate hydrolase): Malonate semialdehyde + Ammonium = 3-Aminoacrylate + H+ + H2O H2O
- KEGG R09983: Aminoacrylate + H2O <=> 3-Oxopropanoate + Ammonia
- MetaCyc RXN0-6452: H+ + (Z)-3-aminoacrylate + H2O => 3-oxopropanoate + ammonium
- Rhea 34947: (Z)-3-aminoacrylate + H2O + H(+) = 3-oxopropanoate + NH4(+)
- ModelSEED rxn16829 (R09983): H2O + H+ + Aminoacrylate = NH3 + 3-Oxopropanoate
- ModelSEED rxn44208: H2O + H+ + Aminoacrylate = 3-Oxopropanoate + NH4+
